EC 3.2.1.8: endo-1,4-beta-xylanase (BRENDA) (part 2 of 24)
Reaction: (Xylbeta(1-4))n + H2O = (Xylbeta(1-4))n-m + (Xylbeta(1-4))m

Kluepfel, D.; Shareck, F.; Mondou, F.; Morosoli, R. Characterization of cellulase and xylanase activities of Streptomyces lividans (1986), Appl. Microbiol. Biotechnol., 24, 230-234.
Organisms: Streptomyces lividans, Streptomyces lividans 1326
Natural substrates and products: 1,4-beta-D-xylan + H2O -> ? (the enzyme is best synthesized at higher incubation temperatures 24-48 h after the maximum mycelial growth has occured) [Streptomyces lividans, Streptomyces lividans 1326]
pH optimum: 6-7 [Streptomyces lividans]
pH range: 4.5-7.5 (pH 4.5: about 75% of maximal activity, pH 7.5: about 65% of maximal activity) [Streptomyces lividans]
Temperature optimum: 60 °C [Streptomyces lividans]
Temperature range: 40-70 °C (40°C: about 50% of maximal activity, 70°C: about 25% of maximal activity) [Streptomyces lividans]

Lienart, Y.; Comtat, J.; Barnoud, F. Purification of cell-wall beta-D-xylanases from Acacia cultured cells (1985), Plant Sci., 41, 91-96.
Organisms: Acacia verek
Localisation: cell wall
Source tissue: cell culture
Subunits: monomer (1 * 60000, SDS-PAGE)
Molecular weight: 55000 Da (gel filtration); 60000 Da (1 * 60000, SDS-PAGE)

Kanda, T.; Amano, Y.; Nisizawa, K. Purification and properties of two endo-1,4-beta-xylanases from Irpex lacteus (Polyporus tulipiferae) (1985), J. Biochem., 98, 1545-1554.
Organisms: Irpex lacteus
Protein: i.e. Polyporus tulipiferae
Substrates and products: 1,4-beta-D-xylan + H2O -> ? (larchwood xylan; product: hyrolysis products formed by xylanase I are xylose, xylobiose and xylotriose. Xylobiose and xylotriose are the main products with xylanase III); pachyman + H2O -> ? (no activity); starch + H2O -> ? (no activity); xylobiose + H2O -> ? (no hydrolysis); xylotetraose + H2O -> ? (product: xylanase I produces xylobiose + xylose + xylotriose. Xylanase II produces only xylobiose in the early stage of reaction); xylotriose + H2O -> xylobiose + xylose (hydrolyzed by xylanase I, no activity with xylanase III; product: xylanase I)
Metals and ions: Ca2+ (slight activation)
Inhibitors (-): Ag+ (AgNO3); Hg2+; Mn2+; Pb(CH3COO)2
Specific activity: 8.25 µmol/min/mg (xylanase III); 11.94 µmol/min/mg (xylanase I)
Post-translational modification: glycoprotein (xylanase I contains 2.5% carbohydrate, xylanase III contains 8.0% carbohydrate)
Subunits: x * 62000, SDS-PAGE
Molecular weight: 38000 Da (gel filtration); 62000 Da (x * 62000, SDS-PAGE)
pH optimum: 6
Temperature optimum: 60 °C (xylanase I); 70 °C (xylanase III)
pH stability: 5-7 (30°C, 24 h, xylanase II is stable); 5-10 (30°C, 24 h, xylanase I is stable)
Thermal stability: 60 °C (pH 5.0, 10 min, stable up to); 70 °C (pH 5.0, 10 min, inactivated)
Purification: xylanase I and III

Tan, L.U.L.; Wong, K.K.Y.; Yu, E.K.C.; Saddler, J.N. Purification and characterization of two D-xylanases from Trichoderma harzianum (1985), Enzyme Microb. Technol., 7, 425-430.
Organisms: Trichoderma harzianum
Subunits: x * 29000, the enzyme also exists as a 20000 Da enzyme form, SDS-PAGE; x * 20000, the enzyme also exists as a 29000 Da enzyme form, SDS-PAGE
Molecular weight: 20000 Da (x * 20000, the enzyme also exists as a 29000 Da enzyme form, SDS-PAGE); 29000 Da (x * 29000, the enzyme also exists as a 20000 Da enzyme form, SDS-PAGE)
pH optimum: 5 (20000 Da enzyme form and 29000 Da enzyme form)
Temperature optimum: 50 °C (20000 Da protein); 60 °C (29000 Da protein); 60-65 °C (20000 Da enzyme form)
Temperature range: 40-60 °C (40°C, about 70% of maximal activity, 60°C: about 30% of maximal activity, 20000 Da xylanase)
Thermal stability: 40 °C (1 h, 20000 Da enzyme form is stable); 50 °C (1 h, 29000 Da enzyme form is stable)
Storage: 4°C, 20000 Da enzyme form and 29000 Da enzyme form are stable for at least 3 months
Purification: a 20000 Da enzyme form and a 29000 Da enzyme form

Tan, L.U.L.; Wong, K.K.Y.; Saddler, J.N. Functional characteristics of two D-xylanases from Trichoderma harzianum (1985), Enzyme Microb. Technol., 7, 431-437.
Organisms: Trichoderma harzianum
Substrates and products: 1,4-beta-D-xylan + H2O -> ? (larchwood xylan); 1,4-beta-D-xylan + H2O -> ? (oat spelt xylan); 1,4-beta-D-xylan + H2O -> ? (aspen D-xylan); carboxymethylcellulose + H2O -> ?; xylobiose + H2O -> ? (no hydrolysis); xylotetraose + H2O -> ?; xylotriose + H2O -> xylobiose + xylose (hydrolyzed by the 29000 Da enzyme form, no hydrolysis by the 20000 Da enzyme form)
Inhibitors (-): D-xylan (above 1% w/v, substrate inhibition)
Purification: a 20000 Da enzyme form and a 29000 Da enzyme form

Berenger, J.F.; Frixon, C.; Bigliardi, J.; Creuzet, N. Production, purification, and properties of thermostable xylanase from Clostridium stercorarium (1985), Can. J. Microbiol., 31, 635-643.
Organisms: Thermoclostridium stercorarium
Natural substrates and products: 1,4-beta-D-xylan + H2O -> ? (catabolite repression with glucose and other readily metabolizable substrates)
Substrates and products: 1,4-beta-D-xylan + H2O -> ?; 4-nitrophenyl beta-D-xylopyranoside + H2O -> 4-nitrophenol + beta-D-xylopyranose (no hydrolysis); carboxymethylcellulose + H2O -> ? (no activity)
Inhibitors (-): Ca2+ (CaCl2); Cu2+ (CuSO4); Fe3+ (FeCl3); Hg2+; PHMB
Post-translational modification: glycoprotein (xylanase A contains 19% carbohydrate, xylanase B contains 3% carbohydrate, xylanase C contains 4% carbohydrate)
Subunits: monomer (1 * 44000, xylanase A, SDS-PAGE); monomer (1 * 44000, xylanase C, SDS-PAGE); monomer (1* 72000, xylanase B, SDS-PAGE)
Molecular weight: 41000 Da (xylanase A, disc gel electrophoresis); 44000 Da (1 * 44000, xylanase A, SDS-PAGE); 44000 Da (1 * 44000, xylanase C, SDS-PAGE); 64000 Da (xylanase C, disc gel electrophoresis); 73000 Da (xylanase B, disc gel electrophoresis)
pH optimum: 5.5-7 (at 65°C)
Temperature optimum: 75 °C
pH stability: 3 (4°C, 24 h, xylanase B and C lose 50% of their activity); 4 (4°C, 24 h, complete inactivation of xylanase A); 5.5 (4°C, 24 h, xylanase A loses 50% of its activity); 7-12 (4°C, 24 h, stable)
Thermal stability: 65 °C (15 days, stable); 75 °C (1 h, xylanase A and C are stable, xylanase B retains 85% of its activity); 81 °C (half-life of xylanase A is 90 min, half-life of xylanase B is 2 min 30 s, half-life of xylanase C is 8 min)
Purification: xylanase A, B and C

Wase, D.A.J.; Raymashasay, S.; Wang, C.W. Production of beta-D-glucosidase, endo-1,4-beta-D-glucanase and D-xylanase from straw by Aspergillus fumigatus (1985), Enzyme Microb. Technol., 7, 225-229.
Organisms: Aspergillus fumigatus, Aspergillus fumigatus IMI 255091
Natural substrates and products: 1,4-beta-D-xylan + H2O -> ? (enzyme production on ground straw as principal substrate is maximal within 7 days with 4% w/v straw) [Aspergillus fumigatus, Aspergillus fumigatus IMI 255091]

Kitpreechavanich, V.; Hayashi, M.; Nagai, S. Purification and properties of endo-1,4-beta-xylanase from Humicola lanuginosa (1984), J. Ferment. Technol., 62, 415-420.
Organisms: Thermomyces lanuginosus
Substrates and products: 1,4-beta-D-xylan + H2O -> ? (product: xylooligosaccharides are observed at the beginning and after prolonged incubation, xylotriose and xylobiose are predominant, with a small amount of xylose); 4-nitrophenyl beta-D-xylopyranoside + H2O -> 4-nitrophenol + beta-D-xylopyranose (no hydrolysis); starch + H2O -> ? (no activity)
Inhibitors (-): Co2+ (10 mM); Cu2+ (10 mM); Fe3+ (10 mM); Hg2+ (10 mM); xylobiose (competitive)
Subunits: monomer (1 * 21500, SDS-PAGE)
Molecular weight: 20000 Da (gel filtration); 21500 Da (1 * 21500, SDS-PAGE)
pH optimum: 6
Temperature optimum: 65 °C
pH stability: 5-8 (stable over the range)
Thermal stability: 55 °C (30 min, stable up to)

Kato, Y.; Nevins, D.J. Enzymic dissociation of Zea shoot cell wall polysaccharides. III. Purification and partial characterization of an endo-(1->4)-beta-D-xylanase (1984), Plant Physiol., 75, 753-758.
Organisms: Bacillus subtilis
Substrates and products: 1,4-beta-D-xylan + H2O -> ? (larchwood xylan); digestion of a (1, 3),(1, 4)-beta-D-linkage sequence xylan from Rhodymenia into 4-linked xylobiose and xylotriose and 3,4-mixed linked oligosaccharides having a degree of polymerization of four or more
Source tissue: commercial preparation (Novo Ban 120); shoot
pH optimum: 5.5
Temperature optimum: 50 °C
Purification: partial

Nakajima, T.; Tsukamoto, K.I.; Watanabe, T.; Kainuma, K.; Matsuda, K. Purification and some properties of an endo-1,4-beta-D-xylanase from Streptomyces sp. (1984), J. Ferment. Technol., 62, 269-276.
Organisms: Streptomyces sp., Streptomyces sp. KT-23
Substrates and products: 1,4-beta-D-xylan + H2O -> ? (product: xylobiose and a small amount of xylose) [Streptomyces sp., Streptomyces sp. KT-23]; arabinoxylan + H2O -> ? [Streptomyces sp., Streptomyces sp. KT-23]; xylohexaose + H2O -> ? [Streptomyces sp.]; xylooctaose + H2O -> xylobiose + xylotriose + xylotetraose [Streptomyces sp.]; xylopentaose + H2O -> ? [Streptomyces sp., Streptomyces sp. KT-23]; xylotetraose + H2O -> ? [Streptomyces sp., Streptomyces sp. KT-23]; xylotriose + H2O -> xylobiose + xylose [Streptomyces sp., Streptomyces sp. KT-23]
Inhibitors (-): Hg2+ [Streptomyces sp.]; iodoacetate [Streptomyces sp.]; Mn2+ [Streptomyces sp.]; SDS [Streptomyces sp.]
Subunits: monomer (1 * 44000, SDS-PAGE) [Streptomyces sp.]
Molecular weight: 42000 Da (gel filtration) [Streptomyces sp.]; 44000 Da (1 * 44000, SDS-PAGE) [Streptomyces sp.]
pH optimum: 5.5-6 [Streptomyces sp.]
Temperature optimum: 55 °C [Streptomyces sp.]
Thermal stability: 55 °C (10 min, stable up to) [Streptomyces sp.]
Storage: 4°C, 0.1 M acetate buffer, pH 5.5, or phosphate buffer pH 7.0, stable for at least 6 months [Streptomyces sp.]
Organic solvents: Ethanol (10%, 50% loss of activity) [Streptomyces sp.]; Methanol (25%, 92% loss of activity) [Streptomyces sp.]

Mishra, C.; Keskar, S.; Rao, M. Production and properties of extracellular endoxylanase from Neurospora crassa (1984), Appl. Environ. Microbiol., 48, 224-228.
Organisms: Neurospora crassa, Neurospora crassa 870
Substrates and products: 1,4-beta-D-xylan + H2O -> ? (product: xylose + xylobiose + xylotriose + xylotetraose + xylopentaose + arabinose) [Neurospora crassa, Neurospora crassa 870]; 4-nitrophenyl beta-D-xylopyranoside + H2O -> 4-nitrophenol + beta-D-xylopyranose (no hydrolysis) [Neurospora crassa, Neurospora crassa 870]; carboxymethylcellulose + H2O -> ? [Neurospora crassa, Neurospora crassa 870]; laminarin + H2O -> ? (no activity) [Neurospora crassa, Neurospora crassa 870]; capable of hydrolyzing 1,3-alpha-L-arabinofuranosyl branch points [Neurospora crassa, Neurospora crassa 870]; p-nitrophenyl-beta-D-glucoside + H2O -> ? (hydrolysis with xylanase I, no activity with xylanase II) [Neurospora crassa]
Localisation: extracellular [Neurospora crassa]
Subunits: x * 33000, xylanase I, SDS-PAGE [Neurospora crassa]; x * 30000, xylanase II, SDS-PAGE [Neurospora crassa]
Molecular weight: 30000 Da (x * 30000, xylanase II, SDS-PAGE) [Neurospora crassa]; 33000 Da (x * 33000, xylanase I, SDS-PAGE) [Neurospora crassa]
Purification: xylanase I and II [Neurospora crassa]

Okazaki, W.; Akiba, T.; Horikoshi, K.; Akahoshi, R. Production and properties of two types of xylanases from alkalophilic thermophilic Bacillus spp. (1984), Appl. Microbiol. Biotechnol., 19, 335-340.
Organisms: Bacillus sp. (in: Bacteria), Bacillus sp. (in: Bacteria) W1
Protein: and strain W2, W3 and W4 [Bacillus sp. (in: Bacteria), Bacillus sp. (in: Bacteria) W1]
Substrates and products: 1,4-beta-D-xylan + H2O -> ? (larchwood xylan) [Bacillus sp. (in: Bacteria), Bacillus sp. (in: Bacteria) W1]
pH optimum: 6-7 (enzyme from strain W2 and W4) [Bacillus sp. (in: Bacteria)]; 6 (enzyme from strain W1 and W3) [Bacillus sp. (in: Bacteria)]
Temperature optimum: 65 °C (enzyme from strain W1 and W3) [Bacillus sp. (in: Bacteria)]; 70 °C (enzyme form strain W2 and W4) [Bacillus sp. (in: Bacteria)]
Temperature range: 40-75 °C (40°C: about 25% of maximal activity of enzyme from strain W1, about 30% of maximal activity of enzyme from strain W3, 75°C: about 30% of maximal activity, enzyme from strain W1 and W3) [Bacillus sp. (in: Bacteria)]; 50-80 °C (50°C: about 30% of maximal activity, 80°C: about 20% of maximal activity, enzyme form strain W4) [Bacillus sp. (in: Bacteria)]; 50-75 °C (50°C: about 50% of maximal activity, 75°C: about 60% of maximal activity) [Bacillus sp. (in: Bacteria)]
pH stability: 4.5-10.5 (45°C, 1 h, enzyme form strain W1, W2, W3 and W4, stable) [Bacillus sp. (in: Bacteria)]
Thermal stability: 60 °C (stable up to) [Bacillus sp. (in: Bacteria)]

Bernier, R.; Desrochers, M.; Jurasek, L.; Paice, M.G. Isolation and characterization of a xylanase from Bacillus subtilis (1983), Appl. Environ. Microbiol., 46, 511-514.
Organisms: Bacillus subtilis, Bacillus subtilis PAP115
Substrates and products: 1,4-beta-D-xylan + H2O -> ? (soluble larchwood xylan) [Bacillus subtilis, Bacillus subtilis PAP115]
Post-translational modification: glycoprotein (contains 35% carbohydrate) [Bacillus subtilis]
Subunits: x * 32000, SDS-PAGE [Bacillus subtilis]
Molecular weight: 32000 Da (x * 32000, SDS-PAGE) [Bacillus subtilis]
pH optimum: 5 [Bacillus subtilis]
Temperature optimum: 50 °C [Bacillus subtilis]

Labavitch, J.M.; Greve, L.C. Cell wall metabolism in ripening fruit (1983), Plant Physiol., 72, 668-673.
Organisms: Trichoderma viride
Substrates and products: 1,4-beta-D-xylan + H2O -> ? (xylan from pear cell wall); 1,4-beta-D-xylan + H2O -> ? (larchwood xylan)
pH optimum: 5
pH range: 3.5-7 (less than 50% of maximal activity only below pH 3.5 and above pH 7.0)
Thermal stability: 45 °C (rapid loss of activity above); 65 °C (30 min, complete inactivation)

Panbangred, W.; Shinmyo, A.; Kinoshita, S.; Okada, H. Purification and properties of endoxylanase produced by Bacillus pumilus (1983), Agric. Biol. Chem., 47, 957-963.
Organisms: Bacillus pumilus, Bacillus pumilus IPO
Substrates and products: 1,4-beta-D-xylan + H2O -> ? (larchwood xylan; product: xylobiose + xylotriose + xylotetraose + xylopentaose) [Bacillus pumilus, Bacillus pumilus IPO]; xylotriose -> xylobiose + xylotetraose (trans-xylosidation activity) [Bacillus pumilus, Bacillus pumilus IPO]
Specific activity: 298 µmol/min/mg [Bacillus pumilus]
Subunits: monomer (1 * 24000, SDS-PAGE) [Bacillus pumilus]
Molecular weight: 20000 Da (equilibrium sedimentation) [Bacillus pumilus]; 24000 Da (1 * 24000, SDS-PAGE) [Bacillus pumilus]
pH optimum: 6.5 (hydrolysis of larchwood xylan) [Bacillus pumilus]
Temperature optimum: 40 °C (hydrolysis of larchwood xylan) [Bacillus pumilus]
Thermal stability: 40 °C (pH 5.0 or pH 8.5, 30 min, enzyme retains more than 85% of its activity) [Bacillus pumilus]; 50 °C (30 min, 50% loss of activity) [Bacillus pumilus]; 60 °C (complete inactivation in 15 min) [Bacillus pumilus]

Stuettgen, E.; Sahm, H. Purification and properties of endo-1,4-beta-xylanase from Trichosporon cutaneum (1982), Eur. J. Appl. Microbiol. Biotechnol., 15, 93-99.
Organisms: Cutaneotrichosporon cutaneum
Substrates and products: 1,4-beta-D-xylan + H2O -> ? (product: xylose + xylobiose + xylotriose, no arabinose); 4-nitrophenyl beta-D-xylopyranoside + H2O -> 4-nitrophenol + beta-D-xylopyranose
Specific activity: 37.3 µmol/min/mg
Post-translational modification: no modification (contains carbohydrate in a covalent manner, is not a glycoprotein)
Molecular weight: 45000 Da (disc gel electrophoresis)
pH optimum: 5
Temperature optimum: 50 °C
pH stability: 4.5-9 (30°C, stable for at least 1 h)
Thermal stability: 30 °C (7 days, 55% loss of activity); 35 °C (pH 5.0, 10 min, stable at or below); 50 °C (10 min, complete loss of activity)
Stability: freezing and thawing lowers the activity to 20%
Storage: 4°C, stable for about 3 months

Esteban, R.; Villanueva, J.R.; Villa, T.G. beta-D-Xylanases of Bacillus circulans WL-12 (1982), Can. J. Microbiol., 28, 733-739.
Organisms: Niallia circulans, Niallia circulans WL-12
Substrates and products: 1,4-beta-D-xylan + H2O -> ? (product: xylose + xylobiose + xylotriose + xylotetraose are products formed by endo-beta-D-xylanase A. Xylobiose, xylotriose + xylotetraose are formed by endo-beta-D-xylanase B) [Niallia circulans, Niallia circulans WL-12]
Molecular weight: 15000 Da (endo-beta-D-xylanase B, gel filtration) [Niallia circulans]; 85000 Da (endo-beta-D-xylanase A, gel filtration) [Niallia circulans]
pH optimum: 5.5-7 (endo-beta-D-xylanase A and B) [Niallia circulans]

Yoshioka, H.; Nagato, N.; Chavanich, S.; Nilubol, N.; Hayashida, S. Purification and properties of thermostable xylanase from Talaromyces byssochlamydoides YH-50 (1981), Agric. Biol. Chem., 45, 2425-2432.
Organisms: Rasamsonia byssochlamydoides, Rasamsonia byssochlamydoides YH-50
Substrates and products: 1,4-beta-D-xylan + H2O -> ? (product: hydrolysis products with enzyme X-a are xylose + arabinose + glucose + xylobiose + xylooligosaccharides. The hydrolysis products with enzyme X-b-I and X-b-II are xylose + xylobiose) [Rasamsonia byssochlamydoides, Rasamsonia byssochlamydoides YH-50]
Inhibitors (-): Hg2+ [Rasamsonia byssochlamydoides]; KMnO4 [Rasamsonia byssochlamydoides]
Post-translational modification: glycoprotein (enzyme form X-a contains 36.6% carbohydrate, enzyme form X-b-I contains 31.5% carbohydrate, enzyme form X-a contains 14.2% carbohydrate) [Rasamsonia byssochlamydoides]
Subunits: x * 76000, xylanase X-a, SDS-PAGE [Rasamsonia byssochlamydoides]; x * 54000, xylanase X-b-I, SDS-PAGE [Rasamsonia byssochlamydoides]; x * 45000, xylanase X-b-II, SDS-PAGE [Rasamsonia byssochlamydoides]
Molecular weight: 45000 Da (x * 45000, xylanase X-b-II, SDS-PAGE) [Rasamsonia byssochlamydoides]; 54000 Da (x * 54000, xylanase X-b-I, SDS-PAGE) [Rasamsonia byssochlamydoides]; 76000 Da (x * 76000, xylanase X-a, SDS-PAGE) [Rasamsonia byssochlamydoides]
pH optimum: 4.5 (xylanase X-b-I) [Rasamsonia byssochlamydoides]; 4.5-5.5 [Rasamsonia byssochlamydoides]; 5 (xylanase X-b-II) [Rasamsonia byssochlamydoides]; 5.5 (xylanase X-a) [Rasamsonia byssochlamydoides]
Temperature optimum: 70 °C (xylanase X-b-I and X-b-II) [Rasamsonia byssochlamydoides]; 75 °C (xylanase X-a) [Rasamsonia byssochlamydoides]
pH stability: 3-9 (4°C, 24 h, xylanase X-a and X-b-II, stable) [Rasamsonia byssochlamydoides]; 3.5-8.5 (4°C, 24 h, xylanase X-b-I, stable) [Rasamsonia byssochlamydoides]
Thermal stability: 70 °C (pH 5.5, 5 min, xylanase X-a, X-b-I and X-b-II, stable up to) [Rasamsonia byssochlamydoides]; 95 °C (5 min, enzyme form X-a retains 65% of the original activity, enzyme form X-b-I retains 65% of the original activity, enzyme form X-b-II retains 65% of the original activity) [Rasamsonia byssochlamydoides]
Purification: enzyme form X-1, X-b-1 and X-b-II [Rasamsonia byssochlamydoides]

Uchino, F.; Nakane, T. A thermostable xylanase from a thermophilic acidophilic Bacillus sp. (1981), Agric. Biol. Chem., 45, 1121-1127.
Organisms: Bacillus sp. (in: Bacteria), Bacillus sp. (in: Bacteria) 11-1S
Substrates and products: 1,4-beta-D-xylan + H2O -> ? (larchwood xylan; product: xylose + xylobiose + xylotriose) [Bacillus sp. (in: Bacteria), Bacillus sp. (in: Bacteria) 11-1S]; 1,4-beta-D-xylan + H2O -> ? (larchwood xylan; product: xylobiose + xylotriose are produced from larchwood xylan) [Bacillus sp. (in: Bacteria), Bacillus sp. (in: Bacteria) 11-1S]; arabinoxylan + H2O -> ? (arabinoxylan from rice-straw; product: xylobiose + arabinoxylan) [Bacillus sp. (in: Bacteria), Bacillus sp. (in: Bacteria) 11-1S]; carboxymethylcellulose + H2O -> ? [Bacillus sp. (in: Bacteria), Bacillus sp. (in: Bacteria) 11-1S]; cellulose + H2O -> ? [Bacillus sp. (in: Bacteria), Bacillus sp. (in: Bacteria) 11-1S]
Specific activity: 5.33 µmol/min/mg [Bacillus sp. (in: Bacteria)]
Localisation: extracellular [Bacillus sp. (in: Bacteria)]
Subunits: monomer (1 * 56000, SDS-PAGE) [Bacillus sp. (in: Bacteria)]
Molecular weight: 56000 Da (1 * 56000, SDS-PAGE) [Bacillus sp. (in: Bacteria)]
pH optimum: 4 [Bacillus sp. (in: Bacteria)]
Temperature optimum: 80 °C [Bacillus sp. (in: Bacteria)]
pH stability: 2-6 (stable) [Bacillus sp. (in: Bacteria)]
Thermal stability: 70 °C (15 min, stable) [Bacillus sp. (in: Bacteria)]; 75 °C (15 min, inactivation) [Bacillus sp. (in: Bacteria)]

Kubackova, M.; Karacsonyi, S.; Bilisics, L.; Toman, R. Some properties of an endo-1,4-beta-D-xylanase from the ligniperdous fungus Trametes hirsuta (1978), Folia Microbiol. (Praha), 23, 202-209.
Organisms: Trametes hirsuta
Substrates and products: 4-O-methylglucurono-D-xylan + H2O -> ?
Metals and ions: Ca2+ (activates)
Inhibitors (-): 2-Hydroxy-5-nitrobenzyl bromide (10 mM, 94% inhibition); Ag+; Hg2+; iodoacetate (10 mM, 13% inhibition); N-Acetylimidazole (100 mM, 79% inhibition); N-bromosuccinimide (5 mM, 82% inhibition)
Molecular weight: 22000-24000 Da (gel filtration)
pH optimum: 5-5.5
Temperature optimum: 50 °C (30 min, stable); 65 °C
Temperature range: 30-75 °C (30°C: about 50% of maximal activity, 75°C: about 30% of maximal activity)
pH stability: 4-8 (40°C, 10 min, stable)
Thermal stability: 35 °C (10 min, stable); 45 °C (30 min, stable up to); 50 °C (30 min, stable); 65 °C (30 min, 90% loss of activity)

Ghosh, A.K.; Banerjee, P.C.; Sengupta, S. Purification and properties of xylan hydrolase from mushroom Termitomyces clypeatus (1980), Biochim. Biophys. Acta, 612, 143-152.
Organisms: Termitomyces clypeatus
Substrates and products: amylopectin + H2O -> ?; arabinogalactan + H2O -> ?; arabinoxylan + H2O -> ?
Inhibitors (-): Ag+; Ca2+ (20 mM, mild inhibition); Cu2+ (10 mM, mild inhibition); EDTA (strong inhibition at 20 mM, weak inhibition at 2 mM); Fe2+; Hg2+; iodoacetate (strong inhibition at 20 mM, weak inhibition at 2 mM); NaH2PO4 (100 mM, 50% inhibition); Zn2+ (mild inhibition)
Ki: 100 mM for NaH2PO4
Specific activity: 55.5 µmol/min/mg
Subunits: x * 90000, SDS-PAGE
Molecular weight: 90000 Da (x * 90000, SDS-PAGE)
pH optimum: 3-7 (about 50% of maximal activity at pH 3.0 and at pH 7.0); 5.5
Temperature optimum: 55 °C
pH stability: 3-10 (1 h, stable)
Thermal stability: 35 °C (1 h, stable); 40 °C (4 h, 65% loss of activity); 60 °C (stable up to); 70 °C (1 h, complete loss of activity)
Stability: 15% loss of activity per freezing and thawing cycle; stable towards lyophilization

Notario, V.; Villa, T.G.; Villanueva, J.R. Cell wall-associated 1,4-beta-D-xylanase in Cryptococcus albidus var. aerius: in situ characterization of the activity (1979), J. Gen. Microbiol., 114, 415-422.
Organisms: Naganishia albida
Protein: var. aerius
Natural substrates and products: 1,4-beta-D-xylan + H2O -> ? (maximum enzyme production at the beginning of the exponential growth phase)
Substrates and products: 1,4-beta-D-xylan + H2O -> ?
Inhibitors (-): Ag+ (complete inhibition above 0.15 mM); Hg2+
Localisation: cell wall (associated with the cell wall); extracellular
pH optimum: 5
Temperature optimum: 40 °C
Thermal stability: 40 °C (5 min, stable); 50 °C (10 min, 5% loss of activity)

Takahashi, M.; Kutsumi, S. Purification and properties of xylanase from Gliocadium virens (1979), J. Ferment. Technol., 57, 434-439.
Organisms: Trichoderma virens
Substrates and products: 1,4-beta-D-xylan + H2O -> ? (product: xylobiose + small amounts of xylose); arabinoxylan + H2O -> ?; carboxymethylcellulose + H2O -> ?; cellulose + H2O -> ?; starch + H2O -> ?; xylotriose + H2O -> xylobiose + xylose (shortest unit susceptible to hydrolysis)
Metals and ions: Al3+ (activates); Fe3+ (activates)
Inhibitors (-): Ag+ (low inhibition); Cu2+ (low inhibition); Hg2+; iodoacetate; N-bromosuccinimide (low inhibition)
pH optimum: 6
Temperature optimum: 45 °C
pH stability: 4.5-7 (40°C, 60 min, stable)
Thermal stability: 60 °C (10 min, complete loss of activity)

John, M.; Schmidt, B.; Schmidt, J. Purification and some properties of five endo-1,4-beta-D-xylanases and a beta-D-xylosidase produced by a strain of Aspergillus niger (1979), Can. J. Biochem., 57, 125-134.
Organisms: Aspergillus niger
Substrates and products: 1,4-beta-D-xylan + H2O -> ? (larchwood xylan)
Molecular weight: 31000 Da (xylanase II, gel filtration); 50000 Da (xylanase IA and IB, gel filtration)
pH optimum: 4 (xylanase IIa, IIB and IIC); 4-4.5 (xylanase Ib); 5.5-6 (xylanase IA); 6-6.5 (xylanase IID)
pH range: 3-8 (pH 3.0: about 90% of maximal activity, pH 8.0: about 25% of maximal activity, xylanase IB); 3.5-8 (pH 3.5: about 70% of maximal activity, pH 8.0: about 30% of maximal activity, xylanase IA)
Temperature optimum: 50 °C (xylanase II); 65-80 °C (xylanase IA and IB)
Thermal stability: 40 °C (15 min, significant inactivation); 80 °C (15 min, xylanase IA and Ib are rapidly inactivated above, xylanase II is completly inactivated)
Purification: xylanases: Ia, Ib, IIA, IIB, IIC and IID

Gorbacheva, I.V.; Rodionova, N.A. Studies on xylan degrading enzymes. I. Purification and characterization of endo-1,4-beta-xylanase from Aspergillus niger str. 14 (1977), Biochim. Biophys. Acta, 484, 79-93.
Organisms: Aspergillus niger, Aspergillus niger 14
Post-translational modification: glycoprotein (contains 20% carbohydrate) [Aspergillus niger]
Subunits: monomer [Aspergillus niger]
Molecular weight: 24000 Da (gel filtration) [Aspergillus niger]
pH optimum: 4 [Aspergillus niger]
Temperature optimum: 50 °C [Aspergillus niger]
pH stability: 3-8 (stable) [Aspergillus niger]
Thermal stability: 80 °C (15 min, complete inactivation) [Aspergillus niger]

Whistler, R.L.; Masak, E. Enzymatic hydrolysis of xylan (1955), J. Am. Chem. Soc., 77, 1241-1243.
Organisms: Aspergillus foetidus
Substrates and products: 1,4-beta-D-xylan + H2O -> ? (corncob xylan; product: xylobiose is the main product, no production of D-xylose)
Source tissue: mycelium

Blanco, J.; Coque, J.J.R.; Velasco, J.; Martin, J.F. Cloning, expression in Streptomyces lividans and biochemical characterization of a thermostable endo-beta-1,4-xylanase of Thermomonospora alba ULJB1 with cellulose-binding ability (1997), Appl. Microbiol. Biotechnol., 48, 208-217.
Organisms: Thermobifida alba, Thermobifida alba ULJB1
Protein: ULJB1 [Thermobifida alba, Thermobifida alba ULJB1]
Substrates and products: 1,4-beta-D-xylan + H2O -> ? (product: xylobiose and traces of xylose) [Thermobifida alba, Thermobifida alba ULJB1]; lichenan + H2O -> ? (no activity) [Thermobifida alba, Thermobifida alba ULJB1]
Inhibitors (-): Ca2+ (10 mM, significant inhibition) [Thermobifida alba]; Cu2+ [Thermobifida alba]; Hg2+ (10 mM, significant inhibition) [Thermobifida alba]; Zn2+ (10 mM, significant inhibition) [Thermobifida alba]
Localisation: extracellular [Thermobifida alba]
Post-translational modification: proteolytic modification (the protein contains a 38-amino-acid leader peptide with 6 Arg residues in its amino-terminal end, a catalytic domain and a cellulose-binding domain connected by a linker region rich in Pro and Gly. A 38000 Da enzyme form and a 48000 Da enzyme form are detected by SDS-PAGE. The 38000 Da enzyme form does not contain the cellulose-binding domain) [Thermobifida alba]
Subunits: a 38000 Da enzyme form and a 48000 Da enzyme form are detected by SDS-PAGE. The 38000 Da enzyme form does not contain the cellulose-binding domain [Thermobifida alba]
pH optimum: 6.5 [Thermobifida alba]
pH range: 4.5-10 (pH 4.5: about 55% of maximal activity, pH 10.0: about 60% of maximal activity) [Thermobifida alba]
Temperature optimum: 80 °C [Thermobifida alba]
Temperature range: 50-100 °C (50°C: about 40% of maximal activity, 100°C: about 65% of maximal activity) [Thermobifida alba]
pH stability: 4-10 (1 h, stable) [Thermobifida alba]
Thermal stability: 20-70 °C (1 h, stable) [Thermobifida alba]
Cloning: overexpression in Streptomyces lividans [Thermobifida alba]

Ruiz, M.C.; di Pietro, A.; Roncero, M.I.G. Purification and characterization of an acidic endo-beta-1,4-xylanase from the tomato vascular pathogen Fusarium oxysporum f. sp. lycopersici (1997), FEMS Microbiol. Lett., 148, 75-82.
Organisms: Fusarium oxysporum
Substrates and products: 1,4-beta-D-xylan + H2O -> at early stages of hydrolysis, polysaccharides of an intermediate degree of polymerization are detected. After complete hydrolysis, xylose and xylobiose are the major products
Inhibitors (-): Ca2+ 10 mM, 4% inhibition; Co2+ 10 mM, 19% inhibition; Cu2+ 10 mM, 46% inhibition; Fe3+ 10 mM, 75% inhibition; Hg2+ 10 mM, 85% inhibition; Zn2+ 10 mM, 49% inhibition
Post-translational modification: glycoprotein N-glycosylated
Subunits: x * 40000, SDS-PAGE
Molecular weight: 40000 x * 40000, SDS-PAGE
Temperature optimum: 40
Purification: acidic endo-beta-1,4-xylanase
Organism: f. sp. lycopersici, at least one acidic and one basic xylanase
Specific activity (µmol/min/mg): additional information
Temperature Range [°C]: 40 60 more than 80% of maximal activity at 40°C and at 60°C
pH Optimum: 4.5
pH Range: 3.5 5.5 more than 75% of maximal activity at pH 3.5 and at pH 5.5

Teplitsky, A.; Shulami, S.; Moryles, S.; Shoham, Y.; Shoham, G. Crystallization and preliminary X-ray analysis of an intracellular xylanase from Bacillus stearothermophilus T-6 (2000), Acta Crystallogr. Sect. D, 56, 181-184.
Organisms: Geobacillus stearothermophilus, Geobacillus stearothermophilus T-6
Substrates and products: 1,4-beta-D-xylan + H2O -> ? [Geobacillus stearothermophilus, Geobacillus stearothermophilus T-6]
Localisation: intracellular [Geobacillus stearothermophilus]
Purification: recombinant enzyme, overexpressed in Escherichia coli [Geobacillus stearothermophilus]

Ruiz-Arribas, A.; Fernandez-Abalos, J.M.; Sanchez, P.; Garda, A.L.; Santamaria, R.I. Overproduction, purification, and biochemical characterization of a xylanase (Xys1) from Streptomyces halstedii JM8 (1995), Appl. Environ. Microbiol., 61, 2414-2419.
Organisms: Streptomyces halstedii, Streptomyces halstedii JM8
Substrates and products: 1,4-beta-D-xylan + H2O -> ? (larchwood xylan; product: xylobiose is the main product) [Streptomyces halstedii, Streptomyces halstedii JM8]; 1,4-beta-D-xylan + H2O -> ? (oat spelt xylan; product: xylobiose is the main product) [Streptomyces halstedii, Streptomyces halstedii JM8]; lichenan + H2O -> ? (no activity) [Streptomyces halstedii, Streptomyces halstedii JM8]
pH optimum: 6.3 [Streptomyces halstedii]
Temperature optimum: 60 °C [Streptomyces halstedii]
Temperature range: 30-80 °C (30°C: about 30% of maximal activity of enzyme form Xys1L, about 50% of maximal activity of enzyme form Xys1S, 80°C: about 15% of maximal activity of enzyme form Xys1L, about 35% of maximal activity of enzyme form Xys1S) [Streptomyces halstedii]
pH stability: 3 (32°C, 1 h, complete inactivation) [Streptomyces halstedii]; 4-10 (32°C, 1 h, at least 80% of the activity maintained) [Streptomyces halstedii]
Thermal stability: 4-50 °C (1 h, pH 6.3, stable) [Streptomyces halstedii]
Cloning: expression in Streptomyces lividans, Streptomyces albus and Streptomyces parvulus [Streptomyces halstedii]
Purification: two enzyme form: Xys1S and Xys1L [Streptomyces halstedii]

Dean, J.F.D.; Anderson, J.D. Ethylene biosynthesis-inducing xylanase. II. Purification and physical characterization of the enzyme produced by Trichoderma viride (1991), Plant Physiol., 95, 316-323.
Organisms: Trichoderma viride
Natural substrates and products: 1,4-beta-D-xylan + H2O -> ? (the enzyme induces ethylene biosynthesis)
Post-translational modification: glycoprotein (glycoprotein, at least some of the sugar moieties are linked to Asn)
Subunits: x * 21500, SDS-PAGE
Molecular weight: 9200 Da (gel filtration); 21500 Da (x * 21500, SDS-PAGE)

Gupta, S.; Bhushnan, B.; Hoondal, G.S. Isolation, purification and characterization of xylanase from Staphylococcus sp. SG-13 and its application in biobleaching of kraft pulp (2000), J. Appl. Microbiol., 88, 325-334.
Organisms: Staphylococcus sp., Staphylococcus sp. SG-13
Substrates and products: 1,4-beta-D-xylan + H2O -> ? (birchwood xylan) [Staphylococcus sp., Staphylococcus sp. SG-13]; 1,4-beta-D-xylan + H2O -> ? (oat spelt xylan) [Staphylococcus sp., Staphylococcus sp. SG-13]
Metals and ions: Cu2+ (stimulates) [Staphylococcus sp.]; Fe2+ (stimulates) [Staphylococcus sp.]; Ni2+ (stimulates) [Staphylococcus sp.]
Activators (+): dithiothreitol (stimulates) [Staphylococcus sp.]
Inhibitors (-): Acetic anhydride [Staphylococcus sp.]; Co2+ [Staphylococcus sp.]; EDTA [Staphylococcus sp.]; Hg2+ [Staphylococcus sp.]; phenyl methane sulfonyl fluoride [Staphylococcus sp.]
pH optimum: 7.5 (and a second optimum at pH 9.2) [Staphylococcus sp.]; 9.2 (and a second optimum at pH 7.5) [Staphylococcus sp.]
pH range: 7.5-9.2 (more than 70% of maximal activity at pH 6.0 and at 10.5) [Staphylococcus sp.]
pH stability: 7.5-9.5 (50°C, 1 h, retains more than 90% of its activity) [Staphylococcus sp.]
Thermal stability: 50 °C (half-life: 240 min) [Staphylococcus sp.]; 55 °C (half-life: 30 min) [Staphylococcus sp.]; 60 °C (half-life 10 min) [Staphylococcus sp.]
Application: paper production (biobleaching of eucalyptus kraft pulp) [Staphylococcus sp.]